NABP1: pathway-derived functional interactions
Reactome functional interaction network. Organism: Homo sapiens.

NABP1 is acted on by [activation] PCF11, SSU72, SUPT4H1, SUPT5H.
NABP1 is acted on by [catalysis, same complex, shared input] CCNK, CCNT1, CCNT2, CDK7, CDK9, GTF2A1, GTF2A2, GTF2B, GTF2E1, GTF2E2, GTF2F1, GTF2F2, POLR2A, POLR2B, POLR2C, POLR2D, POLR2E, POLR2F, POLR2G, POLR2H, POLR2I, POLR2J, POLR2K, POLR2L, POU2F1, POU2F2, RPAP2, RPRD1A, RPRD1B, RPRD2, SNAPC1, SNAPC2, SNAPC3, SNAPC4, SNAPC5, SP1, TAF11, TAF13, TAF5, TAF6, TAF8, TAF9, TBP, ZNF143.
NABP1 is acted on by [expression control] TAF1.
NABP1 is functionally linked, without direction, to [same complex, shared input] ELL, ELL2, ELL3, ICE1, ICE2, NCBP1, NCBP2, PHAX, SRRT, ZC3H8.
NABP1 is functionally linked, without direction, to [same complex] INTS1, INTS10, INTS11, INTS12, INTS13, INTS14, INTS2, INTS3, INTS4, INTS5, INTS6, INTS7, INTS8, INTS9.